MIR181C (microRNA 181c)
Signalling relations curated in SPIKE. Organism: Homo sapiens.

Member of: mir181 (family)
Downstream: MIR181C inhibits (-) NLK. Luciferase activity assay [Ji 2009, PMID 19585654]
Downstream: MIR181C inhibits (-) GATA6. Luciferase activity assay [Ji 2009, PMID 19585654]
Downstream: MIR181C inhibits (-) KRAS. Luciferase activity assay [Hashimoto 2010, PMID 20080834]
Downstream: MIR181C inhibits (-) NOTCH4. Luciferase activity assay [Hashimoto 2010, PMID 20080834]
Downstream: MIR181C inhibits (-) CDX2. Luciferase activity assay [Ji 2009, PMID 19585654]